An enzyme

Reaction:
  ATP + (ribonucleotide)n-3'-hydroxyl + 5'-phospho-(ribonucleotide)m = (ribonucleotide)n+m + AMP + diphosphate (overall reaction)
  (1a) ATP + [this enzyme]-L-lysine = [this enzyme]-N6-(5'-adenylyl)-L-lysine + diphosphate
  (1b) [this enzyme]-N6-(5'-adenylyl)-L-lysine + 5'-phospho-(ribonucleotide)m = 5'-(5'-diphosphoadenosine)-(ribonucleotide)m + [this enzyme]-L-lysine
  (1c) (ribonucleotide)n-3'-hydroxyl + 5'-(5'-diphosphoadenosine)-(ribonucleotide)m = (ribonucleotide)n+m + AMP

Reactions in KEGG:
  ATP + RNA <=> AMP + Diphosphate + RNA(circular) (R00436)
  ATP + RNA(n) + RNA(m) <=> AMP + Diphosphate + RNA(n+m) (R07640)

Substrates:
  ATP; (ribonucleotide)n-3'-hydroxyl; 5'-phospho-(ribonucleotide)m; [this enzyme]-L-lysine; [this enzyme]-N6-(5'-adenylyl)-L-lysine; 5'-(5'-diphosphoadenosine)-(ribonucleotide)m

Products:
  (ribonucleotide)n+m; AMP; diphosphate; [this enzyme]-N6-(5'-adenylyl)-L-lysine; 5'-(5'-diphosphoadenosine)-(ribonucleotide)m; [this enzyme]-L-lysine

Name of this enzyme: RNA ligase (ATP)
EC 6.5.1.3
Class: Ligases > Forming phosphoric-ester bonds > Ligases that form phosphoric-ester bonds (only sub-subclass identified to date)
Systematic name: poly(ribonucleotide)-3'-hydroxyl:5'-phospho-poly(ribonucleotide) ligase (ATP)
Also called: polyribonucleotide synthase (ATP); RNA ligase; polyribonucleotide ligase; ribonucleic ligase; poly(ribonucleotide):poly(ribonucleotide) ligase (AMP-forming)

Comment:
  The enzyme catalyses the ligation of RNA strands with 3'-hydroxyl and 5'-phosphate termini, forming a phosphodiester and sealing certain types of single-strand breaks in RNA. Catalysis occurs by a three-step mechanism, starting with the activation of the enzyme by ATP, forming a phosphoramide bond between adenylate and a lysine residue. The adenylate group is then transferred to the 5'-phosphate terminus of the substrate, forming the capped structure 5'-(5'-diphosphoadenosine)-[RNA]. Finally, the enzyme catalyses a nucleophilic attack of the 3'-OH terminus on the capped terminus, which results in formation of the phosphodiester bond and release of the adenylate.

Orthologs:
  tRNA ligase (TRL1, K14679): budding yeast TRL1
  Alphabaculovirus putative polynucleotide kinase / polynucleotide phosphatase / RNA ligase (PNK/PNL, K26449)
  RNA-editing ligase (REL1_2, K01973)
  Straboviridae RNA ligase 2 (rnlB, K18962)
  Straboviridae RNA ligase 1 (rnlA, K18961)

History:
  EC 6.5.1.3 created 1976, modified 2016

References:
  Silber R et al. Purification and properties of bacteriophage T4-induced RNA ligase. Proc Natl Acad Sci U S A 69:3009-13 (1972) PMID:4342972
  Cranston JW et al. Studies on ribonucleic acid ligase. Characterization of an adenosine triphosphate-inorganic pyrophosphate exchange reaction and demonstration of an enzyme-adenylate complex with T4 bacteriophage-induced enzyme. J Biol Chem 249:7447-56 (1974) PMID:4373468
  Sugino A et al. Bacteriophage T4 RNA ligase. Reaction intermediates and interaction of substrates. J Biol Chem 252:1732-8 (1977) PMID:320212
  Romaniuk PJ and Uhlenbeck OC. Joining of RNA molecules with RNA ligase. Methods Enzymol 100:52-9 (1983) PMID:6194411
  Ho CK et al. Structure and mechanism of RNA ligase. Structure 12:327-39 (2004) PMID:14962393
  Nandakumar J et al. RNA ligase structures reveal the basis for RNA specificity and conformational changes that drive ligation forward. Cell 127:71-84 (2006) PMID:17018278
